Organism: Homo sapiens
Source: DisGeNet, disease

Members (8):
1. AKAP5, CAMKMT, CLN6, DISC1, FGFR2, OGG1, PTEN, SHANK1

Category: Developmental Coordination Disorder